NIBAN2 (Homo sapiens): relations recorded in PhosphoSitePlus

NIBAN2 has its phosphorylation controlled by EGFR [PMID 24782546, 26721396].